Organism: Pseudomonas aeruginosa PAO1
Source: CollecTF

Activated targets (81):
- rhlR (PA3477), transcriptional regulator RhlR: site CTGTGCCCACGACCAG at NC_002516.2:3891015-3891030, Beta-gal reporter assay, Consensus search, PMID 21719541; site CTGCGCGCTTGACAGC at NC_002516.2:3890707-3890722, Beta-gal reporter assay, Consensus search, PMID 21719541; site CTGGCATAACAGATAG at NC_002516.2:3890753-3890768, Beta-gal reporter assay, Consensus search, PMID 21719541; site CTGGCATAACAGATAG at NC_002516.2:3890753-3890768, ChIP-chip, DNA-array expression analysis, EMSA, Motif-discovery, PMID 19682264
Operon PA1432 to PA1431
  - lasI (PA1432), acyl-homoserine-lactone synthase: site CTAGCAAATGAGATAG at NC_002516.2:1559181-1559196, ChIP-chip, DNA-array expression analysis, EMSA, Motif-discovery, PMID 19682264
  - rsaL (PA1431), regulatory protein RsaL: site CTAGCAAATGAGATAG at NC_002516.2:1559181-1559196, ChIP-PCR, PMID 19682264
Operon PA2242 to PA2231
  - pslL (PA2242), hypothetical protein: site CTAAGATAGCTATCAC at NC_002516.2:2453505-2453520, ChIP-chip, DNA-array expression analysis, EMSA, Motif-discovery, PMID 19682264; site GCGTCAGATTTCCTCG at NC_002516.2:2453398-2453413, ChIP-chip, DNA-array expression analysis, EMSA, Motif-discovery, PMID 19682264
  - pslK (PA2241), biofilm formation protein PslL
  - pslJ (PA2240), biofilm formation protein PslJ
  - pslI (PA2239), biofilm formation protein PslI
  - pslH (PA2238), biofilm formation protein PslH
  - pslG (PA2237), biofilm formation protein PslG
  - pslF (PA2236), biofilm formation protein PslF
  - pslE (PA2235), biofilm formation protein PslE
  - pslD (PA2234), biofilm formation protein PslD
  - pslC (PA2233), biofilm formation protein PslC
  - pslB (PA2232), biofilm formation protein PslB
  - pslA (PA2231), biofilm formation protein PslA: site GCGTCAGATTTCCTCG at NC_002516.2:2453398-2453413, Beta-gal reporter assay, PMID 19682264; site CTAAGATAGCTATCAC at NC_002516.2:2453505-2453520, Beta-gal reporter assay, PMID 19682264
- cueR (PA4778), protein CueR: site GAAAGGGATAGGCTAG at NC_002516.2:5366213-5366228, ChIP-chip, DNA-array expression analysis, EMSA, Motif-discovery, PMID 19682264; site CTTCGCAACCTCCCAG at NC_002516.2:5366232-5366247, ChIP-chip, DNA-array expression analysis, EMSA, Motif-discovery, PMID 19682264; site TCACATATCTGATAGCCTG at NC_002516.2:5366182-5366200, Beta-gal reporter assay, DNA-array expression analysis, EMSA, Site directed mutagenesis, Visual sequence inspection, PMID 20233934
- PA3326, ATP-dependent Clp protease proteolytic subunit: site CTTACAAATCTGTTAG at NC_002516.2:3730299-3730314, ChIP-chip, DNA-array expression analysis, EMSA, Motif-discovery, PMID 19682264
- PA4677, hypothetical protein: site CTATCACTTGGAGTAG at NC_002516.2:5247576-5247591, ChIP-chip, DNA-array expression analysis, EMSA, Motif-discovery, PMID 19682264
- lasB (PA3724), elastase LasB: site CCTGCTTTTCTGCTAG at NC_002516.2:4170720-4170735, ChIP-chip, DNA-array expression analysis, EMSA, Motif-discovery, PMID 19682264; site ACCTGCCAGTTCTGGCAGGT at NC_002516.2:4170657-4170676, Beta-gal reporter assay, Site directed mutagenesis, Visual sequence inspection, PMID 8576049; site ACCTGCTTTTCTGCTAGCT at NC_002516.2:4170718-4170736, Beta-gal reporter assay, Site directed mutagenesis, Visual sequence inspection, PMID 8576049
Operon PA2302 to PA2305
  - ambE (PA2302), protein AmbE: site CTATCAATTGTATTAG at NC_002516.2:2545014-2545029, ChIP-chip, DNA-array expression analysis, EMSA, Motif-discovery, PMID 19682264
  - ambD (PA2303), protein AmbD
  - ambC (PA2304), protein AmbC
  - ambB (PA2305), protein AmbB: site CTATCAATTGTATTAG at NC_002516.2:2545014-2545029, ChIP-PCR, PMID 19682264
Operon PA2592 to PA2591
  - PA2592, spermidine/putrescine-binding protein: site CTACCAGAACTGGTAG at NC_002516.2:2934485-2934500, ChIP-chip, DNA-array expression analysis, EMSA, Motif-discovery, PMID 19682264
  - PA2591, transcriptional regulator: site ACCTACCAGAACTGGTAGTT at NC_002516.2:2934483-2934502, Beta-gal reporter assay, EMSA, Site directed mutagenesis, Visual sequence inspection, PMID 17449616
Operon PA3908 to PA3904
  - PA3908, hypothetical protein: site TGAGCAGTTCAGATAG at NC_002516.2:4373863-4373878, ChIP-chip, DNA-array expression analysis, EMSA, Motif-discovery, PMID 19682264
  - PA3907, hypothetical protein
  - PA3906, hypothetical protein
  - PA3905, hypothetical protein
  - PA3904, hypothetical protein
Operon PA1245 to PA1248
  - PA1245, hypothetical protein: site CTGGCAGAACTGACAG at NC_002516.2:1349079-1349094, ChIP-chip, DNA-array expression analysis, EMSA, Motif-discovery, PMID 19682264
  - aprD (PA1246), alkaline protease secretion ATP-binding protein AprD
  - aprE (PA1247), alkaline protease secretion protein AprE
  - aprF (PA1248), alkaline protease secretion protein AprF
- PA1914, hypothetical protein: site CTACCCACCCTGTTCG at NC_002516.2:2088308-2088323, ChIP-chip, DNA-array expression analysis, EMSA, Motif-discovery, PMID 19682264; site CACCCTGTTCGTATCT at NC_002516.2:2088303-2088318, ChIP-chip, DNA-array expression analysis, EMSA, Motif-discovery, PMID 19682264
Operon PA2587 to PA2588
  - pqsH (PA2587), 2-heptyl-3-hydroxy-4(1H)-quinolone synthase: site CTCGATCTTCTGATAG at NC_002516.2:2928029-2928044, ChIP-chip, DNA-array expression analysis, EMSA, Motif-discovery, PMID 19682264
  - PA2588, transcriptional regulator
- PA1159, cold-shock protein: site TTTTCAGTTGGACTCG at NC_002516.2:1257585-1257600, ChIP-chip, DNA-array expression analysis, EMSA, Motif-discovery, PMID 19682264; site TAGCGAAAACATATCG at NC_002516.2:1257515-1257530, ChIP-chip, DNA-array expression analysis, EMSA, Motif-discovery, PMID 19682264; site TTTTCAGTTGGACTCG at NC_002516.2:1257585-1257600, Beta-gal reporter assay, PMID 19682264; site TAGCGAAAACATATCG at NC_002516.2:1257515-1257530, Beta-gal reporter assay, PMID 19682264
Operon PA0026 to PA0028
  - plcB (PA0026), phospholipase C: site CCATCTGACATGTAGG at NC_002516.2:27577-27592, ChIP-chip, DNA-array expression analysis, Motif-discovery, PMID 19682264; site CCATCTGACATGTAGG at NC_002516.2:27577-27592, ChIP-PCR, PMID 19682264
  - PA0027, hypothetical protein
  - PA0028, hypothetical protein
- bphP (PA4117), phytochrome BphP: site CCTGGAGACCAGGCTG at NC_002516.2:4604597-4604612, ChIP-chip, DNA-array expression analysis, Motif-discovery, PMID 19682264; site CCTGGAGACCAGGCTG at NC_002516.2:4604597-4604612, ChIP-PCR, PMID 19682264
- PA5184, chorismate mutase: site CAATCAGAAATGTCCC at NC_002516.2:5836796-5836811, ChIP-chip, DNA-array expression analysis, Motif-discovery, PMID 19682264; site CAATCAGAAATGTCCC at NC_002516.2:5836796-5836811, ChIP-PCR, PMID 19682264
- mvfR (PA1003), transcriptional regulator MvfR: site CTAACAAAAGACATAG at NC_002516.2:1087614-1087629, ChIP-chip, DNA-array expression analysis, Motif-discovery, PMID 19682264
Operon PA3104 to PA3105
  - xcpP (PA3104), type II secretion system protein N: site CCGTCAGTATTGTTAG at NC_002516.2:3483485-3483500, ChIP-chip, DNA-array expression analysis, Motif-discovery, PMID 19682264
  - xcpQ (PA3105), type II secretion system protein D
- PA0122, hypothetical protein: site CTACCAGATCTGGCAG at NC_002516.2:141754-141769, ChIP-chip, DNA-array expression analysis, Motif-discovery, PMID 19682264
- nuh (PA0143), nonspecific ribonucleoside hydrolase: site CTGTCGGTTCGCATAG at NC_002516.2:163290-163305, ChIP-chip, DNA-array expression analysis, Motif-discovery, PMID 19682264
- PA0144, hypothetical protein: site CTGCCCATAATCCCCG at NC_002516.2:165121-165136, ChIP-chip, DNA-array expression analysis, Motif-discovery, PMID 19682264
- PA0855, hypothetical protein: site CTATCAGTTCTGTAGT at NC_002516.2:935326-935341, ChIP-chip, DNA-array expression analysis, Motif-discovery, PMID 19682264
Operon PA0996 to PA1000
  - pqsA (PA0996), anthranilate--CoA ligase: site CTGTGAGATTTGGGAG at NC_002516.2:1078073-1078088, ChIP-chip, DNA-array expression analysis, Motif-discovery, PMID 19682264
  - pqsB (PA0997), hypothetical protein
  - pqsC (PA0998), hypothetical protein
  - pqsD (PA0999), 3-oxoacyl-ACP synthase
  - pqsE (PA1000), thioesterase PqsE
Operon PA1656 to PA1659
  - PA1656, hypothetical protein: site CTACCTGTTTTGGTAG at NC_002516.2:1803325-1803340, ChIP-chip, DNA-array expression analysis, Motif-discovery, PMID 19682264
  - PA1657, hypothetical protein
  - PA1658, hypothetical protein
  - PA1659, hypothetical protein
Operon PA2081 to PA2080
  - kynB (PA2081), kynurenine formamidase KynB: site CTATCAGAATGAATAG at NC_002516.2:2291088-2291103, ChIP-chip, DNA-array expression analysis, Motif-discovery, PMID 19682264
  - kynU (PA2080), kynureninase KynU
- pvdS (PA2426), extracytoplasmic-function sigma-70 factor: site CTATCCATTCTGATGG at NC_002516.2:2721747-2721762, ChIP-chip, DNA-array expression analysis, Motif-discovery, PMID 19682264
- PA2939, aminopeptidase: site CCGACAAATCTGTGAC at NC_002516.2:3293938-3293953, ChIP-chip, DNA-array expression analysis, Motif-discovery, PMID 19682264
- PA3535, serine protease: site CTGGCCGATGGGCGCG at NC_002516.2:3954757-3954772, ChIP-chip, DNA-array expression analysis, Motif-discovery, PMID 19682264
- flp (PA4306), type IVb pilin Flp: site CTATGCGTCCGGACAG at NC_002516.2:4830568-4830583, ChIP-chip, DNA-array expression analysis, Motif-discovery, PMID 19682264
- PA5232, hypothetical protein: site CTATCCGTTCTGTCCC at NC_002516.2:5891087-5891102, ChIP-chip, DNA-array expression analysis, Motif-discovery, PMID 19682264
Operon PA0805 to PA0806
  - PA0805, hypothetical protein: site GTACCTGAACTGCCAG at NC_002516.2:883350-883365, ChIP-chip, DNA-array expression analysis, Motif-discovery, PMID 19682264
  - PA0806, hypothetical protein
Operon PA3384 to PA3385
  - phnC (PA3384), phosphonate ABC transporter ATP-binding protein: site CTATCTGAAATGCGAG at NC_002516.2:3791170-3791185, ChIP-chip, DNA-array expression analysis, Motif-discovery, PMID 19682264
  - amrZ (PA3385), alginate and motility regulator Z
- qscR (PA1898), quorum-sensing control repressor: site ACCTGCCCGGAAGGGCAGGT at NC_002516.2:2068996-2069015, Beta-gal reporter assay, Site directed mutagenesis, Visual sequence inspection, PMID 11544214
- PA1869, acyl carrier protein: site CACTGCCAGATCTGGCAGTT at NC_002516.2:2031377-2031396, Beta-gal reporter assay, Site directed mutagenesis, Visual sequence inspection, PMID 11544214
- phzA1 (PA4210), phenazine biosynthesis protein: site ACCTACCAGATCTTGTAGTT at NC_002516.2:4713406-4713425, Beta-gal reporter assay, Site directed mutagenesis, Visual sequence inspection, PMID 11544214
- rhlI (PA3476), acyl-homoserine-lactone synthase: site CCCTACCAGATCTGGCAGG at NC_002516.2:3889881-3889899, Beta-gal reporter assay, Consensus search, Multiple sequence alignment (MSA), Primer Extension assay, PMID 12076794
Operon PA1131 to PA1130
  - PA1131, major facilitator superfamily transporter: site CCTGTGAATTCCGGTAGTT at NC_002516.2:1224391-1224409, Multiple sequence alignment (MSA), RNAse protection, PMID 11359576
  - rhlC (PA1130), rhamnosyltransferase
Operon PA5161 to PA5164
  - rmlB (PA5161), dTDP-D-glucose 4,6-dehydratase: site ACCTACCAGATCTGGGGTTG at NC_002516.2:5810146-5810165, Beta-gal reporter assay, Site directed mutagenesis, Visual sequence inspection, PMID 22262098
  - rmlD (PA5162), dTDP-4-dehydrorhamnose reductase
  - rmlA (PA5163), glucose-1-phosphate thymidylyltransferase
  - rmlC (PA5164), dTDP-4-dehydrorhamnose 3,5-epimerase
- lecA (PA2570), PA-I galactophilic lectin: site TCCTGCATGAATTGGTAGGC at NC_002516.2:2905654-2905673, Luciferase reporter assay, Multiple sequence alignment (MSA), PMID 11053384

Targets with both effects (2):
Operon PA3479 to PA3478
  - rhlA (PA3479), rhamnosyltransferase subunit A: site CTGTGAAATCTGGCAG at NC_002516.2:3893271-3893286, ChIP-chip, DNA-array expression analysis, Motif-discovery, PMID 19682264; site TCCTGTGAAATCTGGCAGTT at NC_002516.2:3893269-3893288, Beta-gal reporter assay, Consensus search, EMSA, Visual sequence inspection, PMID 14526008; site TCCTGTGAAATCTGGCAGTT at NC_002516.2:3893269-3893288, Beta-gal reporter assay, Site directed mutagenesis, PMID 24935161
  - rhlB (PA3478), rhamnosyltransferase subunit B

Regulon: LasR regulon
Regulator gene: P25084, transcriptional regulator LasR
